Compound: Myosin light chain
KEGG compound C01003

[Properties]
- Formula: C4H6N2O3R2

[Reactions]
- ATP + Myosin light chain <=> ADP + Myosin light chain phosphate (R03150, EC 2.7.11.18)
- Myosin light chain phosphate + H2O <=> Myosin light chain + Orthophosphate (R03151, EC 3.1.3.53)

[Comment]
- Generic compound in reaction hierarchy

[Cross-references]
- PubChem: 4249
